A KEGG ortholog group

Functional classification:
  KEGG Orthology (KO) > Not Included in Pathway or Brite > Unclassified: metabolism > Enzymes with EC numbers
  Enzymes > 5. Isomerases > 5.3  Intramolecular oxidoreductases > 5.3.1  Interconverting aldoses and ketoses, and related compounds > 5.3.1.36  this ortholog

The ortholog described above: D-apiose isomerase
KEGG ortholog K24672
Symbol: apsI
EC: 5.3.1.36

Cross-references:
  COG: COG1082

References:
  Carter MS et al. Functional assignment of multiple catabolic pathways for D-apiose. Nat Chem Biol 14:696-705 (2018) PMID:29867142
